Regulator: NOTCH4 (notch receptor 4)
Species: Homo sapiens
Database: CollecTRI2
Regulator class: transcription cofactor
Content: signed links from curated resources and from text mining of abstracts (ExTRI2); counts in brackets are statements of an increase or a decrease

Activated targets (32):
- ANGPT1 (angiopoietin 1): ExTRI2; PMID 17395855
- ARG1 (arginase 1): ExTRI2; PMID 37478314
- BCL2 (BCL2 apoptosis regulator): ExTRI2; PMID 14701863
- CCL24 (C-C motif chemokine ligand 24): ExTRI2; PMID 37478314
- CCND1 (cyclin D1): ExTRI2; PMID 25511451
- CD163 (CD163 molecule): ExTRI2; PMID 37478314
- CDC42 (cell division cycle 42): ExTRI2; PMID 37149651
- CSHL1 (chorionic somatomammotropin hormone like 1): ExTRI2; PMID 15123653
- DLL4 (delta like canonical Notch ligand 4): ExTRI2, TFactS (3 up, 0 down); PMID 12814948, 15820317
- EFNB2 (ephrin B2): ExTRI2 (4 up, 0 down); PMID 16951162, 27069008, 12814948
- FN1 (fibronectin 1): ExTRI2 (2 up, 0 down); PMID 24917500, 29146722
- GAS1 (growth arrest specific 1): ExTRI2 (2 up, 0 down); PMID 32104513
- GJA4 (gap junction protein alpha 4): ExTRI2; PMID 24917500
- HES1 (hes family bHLH transcription factor 1): ExTRI2, TFactS (2 up, 1 down); PMID 10933396, 12814948, 7566092, 10066785, 10205173, 9819428, 11120788, 10520600 and 3 more
- HEY1 (hes related family bHLH transcription factor with YRPW motif 1): ExTRI2, TFactS (2 up, 1 down); PMID 12814948, 14739937, 11486045, 10964718, 11486044, 11971902, 16953280, 25546156
- HEY2 (hes related family bHLH transcription factor with YRPW motif 2): ExTRI2, TFactS, SIGNOR (4 up, 1 down); PMID 12814948, 11486045, 11486044, 11971902, 11095750, 11741889, 12548545, 16953280
- HIF1A (hypoxia inducible factor 1 subunit alpha): ExTRI2; PMID 23749167
- IL10 (interleukin 10): ExTRI2; PMID 37478314
- IRF4 (interferon regulatory factor 4): ExTRI2; PMID 37478314
- ITGA9 (integrin subunit alpha 9): ExTRI2; PMID 24917500
- MAPK1 (mitogen-activated protein kinase 1): ExTRI2 (2 up, 0 down); PMID 34988077, 30563887
- MAPK14 (mitogen-activated protein kinase 14): ExTRI2 (2 up, 0 down); PMID 34988077
- MAPK8 (mitogen-activated protein kinase 8): ExTRI2 (2 up, 0 down); PMID 34988077
- MYC (MYC proto-oncogene, bHLH transcription factor): ExTRI2; PMID 25511451
- NODAL (nodal growth differentiation factor): ExTRI2; PMID 21159651
- SNAI2 (snail family transcriptional repressor 2): ExTRI2 (2 up, 0 down); PMID 32104513
- SOX10 (SRY-box transcription factor 10): ExTRI2 (2 up, 0 down); PMID 19852756
- SOX2 (SRY-box transcription factor 2): ExTRI2; PMID 29146722
- STAT3 (signal transducer and activator of transcription 3): ExTRI2; PMID 34925319
- TWIST1 (twist family bHLH transcription factor 1): ExTRI2; PMID 29146722
- VEGFA (vascular endothelial growth factor A): ExTRI2 (2 up, 0 down); PMID 23749167, 34335914
- VIM (vimentin): ExTRI2; PMID 29146722

Repressed targets (14):
- AKT1 (AKT serine/threonine kinase 1): ExTRI2 (1 up, 1 down); PMID 27900027
- AREG (amphiregulin): ExTRI2 (0 up, 2 down); PMID 33915108
- CDH1 (cadherin 1): ExTRI2, GOA (0 up, 2 down); PMID 17984306, 29146722
- CDKN1B (cyclin dependent kinase inhibitor 1B): ExTRI2; PMID 24145721
- CDKN1C (cyclin dependent kinase inhibitor 1C): ExTRI2; PMID 24145721
- CYBB (cytochrome b-245 beta chain): ExTRI2; PMID 32960812
- DCTN6 (dynactin subunit 6): ExTRI2; PMID 24145721
- EPHB4 (EPH receptor B4): ExTRI2; PMID 16951162
- FSCN1 (fascin actin-bundling protein 1): ExTRI2 (1 up, 1 down); PMID 27900027
- MMP2 (matrix metallopeptidase 2): ExTRI2 (1 up, 1 down); PMID 18302767
- NANOG (Nanog homeobox): ExTRI2 (0 up, 2 down); PMID 37149651
- SMAD3 (SMAD family member 3): ExTRI2; PMID 23576639
- TGFB1 (transforming growth factor beta 1): ExTRI2; PMID 23576639
- VCAM1 (vascular cell adhesion molecule 1): ExTRI2 (0 up, 2 down); PMID 18802018, 26646450

Targets with no sign in the literature, given a positive sign by the database's default rules (7):
- MAG (myelin associated glycoprotein): ExTRI2; PMID 27197026
- DRD2 (dopamine receptor D2): ExTRI2; PMID 12605097
- GPER1 (G protein-coupled estrogen receptor 1): ExTRI2; PMID 29899833
- KDM6B (lysine demethylase 6B): ExTRI2; PMID 37478314
- MTOR (mechanistic target of rapamycin kinase): ExTRI2; PMID 30563887
- VEGFD (vascular endothelial growth factor D): ExTRI2; PMID 17675579
- HES5 (hes family bHLH transcription factor 5): ExTRI2; PMID 25546156
